arginine dependent acid resistance (MetaCyc pathway; reactions matched in BKMS-react)

- ornithine decarboxylase (EC 4.1.1.17) [Homo sapiens ODC1; Mus musculus Odc1; Saccharomyces cerevisiae S288C SPE1; Escherichia coli K-12 speC, speF]; arginine decarboxylase (EC 4.1.1.19) [Escherichia coli K-12 adiA, speA; Arabidopsis thaliana ADC1, ADC2; Bacillus subtilis subsp. subtilis str. 168 speA]: L-arginine = agmatine + CO2
   note: natural substrates
   ids: KEGG R00566; MetaCyc ARGDECARBOX-RXN; SABIO-RK 594; BRENDA BR279
Gene names in square brackets are Swiss-Prot proteins with that EC number.